Acromelic frontonasal dysostosis
KEGG disease H02210
Category: Congenital malformation

Acromelic frontonasal dysostosis (AFND) is a distinctive and rare frontonasal malformation that presents in combination with brain and limb abnormalities. The mutations in ZSWIM6 have been shown to underlie this disorder.

Genes
ZSWIM6 (zinc finger SWIM-type containing 6)

Classification
Human diseases in ICD-11 classification > 20 Developmental anomalies > Multiple developmental anomalies or syndromes > LD25  Syndromes with face or limb anomalies as a major feature

Cross-references
ICD-11: LD25.3
MeSH: C535657
OMIM: 603671

References
Smith JD et al. Exome sequencing identifies a recurrent de novo ZSWIM6 mutation associated with acromelic frontonasal dysostosis. Am J Hum Genet 95:235-40 (2014) doi:10.1016/j.ajhg.2014.07.008
Twigg SR et al. Acromelic frontonasal dysostosis and ZSWIM6 mutation: phenotypic spectrum and mosaicism. Clin Genet 90:270-5 (2016) doi:10.1111/cge.12721
